BRE1 (SGD:S000002232)
GO-CAM causal activity model. Organism: Saccharomyces cerevisiae S288C.

Annotated activities:
- BRE1 has DNA replication origin binding [direct assay: PMID 23103252]
- BRE1 acts in mitotic G1 DNA damage checkpoint signaling [mutant phenotype: PMID 16166626]
- BRE1 acts in subtelomeric heterochromatin formation [mutant phenotype: PMID 12535539]
- BRE1 acts in mitotic intra-S DNA damage checkpoint signaling [mutant phenotype: PMID 15632126]
- BRE1 acts in telomere maintenance via recombination [genetic interaction: PMID 23390378]
- BRE1 acts in regulation of DNA-templated DNA replication initiation [mutant phenotype: PMID 23103252]
- BRE1 acts in transcription by RNA polymerase II [physical interaction: PMID 19531475]
- BRE1 acts in double-strand break repair via homologous recombination [genetic interaction: PMID 16783014]
- BRE1 acts in meiotic DNA double-strand break formation [mutant phenotype: PMID 15280549]
- BRE1 has scaffold protein binding; occurs in nucleus [direct assay, physical interaction: PMID 32214243]
- BRE1 has ubiquitin protein ligase activity [direct assay: PMID 19531475]
- BRE1 has zinc ion binding [automatically integrated combinatorial: PMID 30358795]
Other statements:
- BRE1 (located in chromatin) [direct assay: PMID 12876294]